# EMP-PMP22-LIM;StructuralAndAdhesion
Organism: Homo sapiens
Source: Almen2009, classes

Members (5):
EMP1, EMP2, EMP3, LIM2, PMP22